N-hexacosanoyl-(4R)-hydroxysphinganine + H2O = hexacosanoate + (4R)-hydroxysphinganine
Rhea reaction RHEA:33835

Left side:
- N-hexacosanoyl-(4R)-hydroxysphinganine [N-hexacosanoylphytosphingosine]: CHEBI:52980; formula C44H89NO4, charge 0; SMILES CCCCCCCCCCCCCCCCCCCCCCCCCC(=O)N[C@@H](CO)[C@H](O)[C@H](O)CCCCCCCCCCCCCC
- H2O [water]: CHEBI:15377; formula H2O, charge 0; SMILES O
Right side:
- hexacosanoate [cerotate]: CHEBI:31013; formula C26H51O2, charge -1; SMILES CCCCCCCCCCCCCCCCCCCCCCCCCC(=O)[O-]
- (4R)-hydroxysphinganine [phytosphingosine(1+)]: CHEBI:64124; formula C18H40NO3, charge 1; SMILES CCCCCCCCCCCCCC[C@@H](O)[C@@H](O)[C@@H]([NH3+])CO
Reaction SMILES (left to right): CCCCCCCCCCCCCCCCCCCCCCCCCC(=O)N[C@@H](CO)[C@H](O)[C@H](O)CCCCCCCCCCCCCC.[H]O[H]>>CCCCCCCCCCCCCCCCCCCCCCCCCC(=O)[O-].CCCCCCCCCCCCCC[C@@H](O)[C@@H](O)[C@@H]([NH3+])CO
Status: approved, chemically balanced.
Specific form of: an N-acyl-(4R)-4-hydroxysphinganine + H2O = (4R)-hydroxysphinganine + a fatty acid (RHEA:33555)

Literature: PMID:10702247
